MNXR179623: RXNQT-4163

Reaction: acetyl-CoA (MNXM1104266) + 2-(5-methylsulfanyl)oxopentanoate (MNXM2791) = 2-(3-methylsulfanyl)propylmalate (MNXM3443) + CoA (MNXM727276)
Not balanced or not checked.
Compounds:
- acetyl-CoA (MNXM1104266; chebi:57288), C23H34N7O17P3S, charge -4, SMILES CC(=O)SCCNC(=O)CCNC(=O)[C@H](O)C(C)(C)COP(=O)([O-])OP(=O)([O-])OC[C@H]1O[C@@H](N2C=NC3=C2N=CN=C3N)[C@H](O)[C@@H]1OP(=O)([O-])[O-]
- 2-(5-methylsulfanyl)oxopentanoate (MNXM2791; chebi:58815), C6H9O3S, charge -1, SMILES CSCCCC(=O)C(=O)[O-]
- 2-(3-methylsulfanyl)propylmalate (MNXM3443; chebi:58817), C8H12O5S, charge -2, SMILES CSCCCC(O)(CC(=O)[O-])C(=O)[O-]
- CoA (MNXM727276; chebi:57287), C21H32N7O16P3S, charge -4, SMILES CC(C)(COP(=O)([O-])OP(=O)([O-])OC[C@H]1O[C@@H](N2C=NC3=C2N=CN=C3N)[C@H](O)[C@@H]1OP(=O)([O-])[O-])[C@@H](O)C(=O)NCCC(=O)NCCS

The same reaction in each source database:
- ModelSEED rxn31068 (RXNQT-4163; reac_1280): Acetyl-CoA + 2-Oxo-5-methylthiopentanoic acid = CoA + 2-(3'-Methylthio)propylmalate
